Variant: CBL mutation
KEGG variant 867v1, Homo sapiens
Type: Loss of function
Gene: CBL  Cbl proto-oncogene

Variations:
mutations; OmimVar: 165360

Networks:
MAPK signaling (nt06526)

Diseases:
CBL syndrome (H02190)
Juvenile myelomonocytic leukemia (H02541)

References:
Tartaglia M et al. The molecular genetics of RASopathies: An update on novel disease genes and new disorders. Am J Med Genet C Semin Med Genet 190:425-439 (2022) doi:10.1002/ajmg.c.32012
Riller Q and Rieux-Laucat F. RASopathies: From germline mutations to somatic and multigenic diseases. Biomed J 44:422-432 (2021) doi:10.1016/j.bj.2021.06.004
Gupta AK et al. Juvenile myelomonocytic leukemia-A comprehensive review and recent advances in management. Am J Blood Res 11:1-21 (2021)
